Pathway figure: Combining Machine Learning Systems and Multiple Docking Simulation Packages to Improve Docking Prediction Reliability for Network Pharmacology
Paper: Combining Machine Learning Systems and Multiple Docking Simulation Packages to Improve Docking Prediction Reliability for Network Pharmacology. Kun-Yi Hsin, et al. PLoS One. 2013;8(12):e83922. PMC3877102, F4

Caption: First, a signaling network is launched by CellDesigner. The identities of proteins involved in the network are retrieved by the CellDesigner plugin API to look up corresponding protein structures in 3D through a protein identity-to-structure mapping system. Second, users submit test compounds for docking simulation. After docking simulation using three docking tools, machine learning system A is then applied to re-score generated binding modes based on features of binding interactions and the test compound's molecular properties, after which, it ranks them. Machine learning system B is subsequently to select a binding mode with the greatest reliability from the three top-score modes. Screening is iterated to assess the next protein until all pathway proteins have been tested. Finally, docking scores are converted into a white-to-red color scale to interpret binding strength, and are projected on the network map for a comprehensive inspection.
